Relations of Homo sapiens RPL18P11 in Comparative Toxicogenomics Database, through Pathway Commons

RPL18P11 is affected by N-methyl-4-phenylpyridinium [PMID 24810058].